# cg2115 regulon

Organism: Corynebacterium glutamicum ATCC 13032
Source: CoryneRegNet 7

Repressed targets (43):
Operon starting at cg0645
  - cytP (cg0645): predicted, PMID 18849435
  - fabG2 (cg0641): predicted
  - cg0644: predicted
  - cg0642: predicted
- eno (cg1111): experimental, PMID 18849435
Operon starting at cg1284
  - lipT (cg1284): predicted, PMID 18849435
  - cg1285: predicted
- fda (cg3068): experimental, PMID 18849435
Operon starting at cg3366
  - rmpC (cg3365): predicted
  - rmpA (cg3366): predicted, PMID 18849435
- ptsH (cg2121): site tcggacatt, experimental, PMID 18005413, 18183389, 18849435, 19332837
- cg2831: site aggtacact and atggacacc, experimental + predicted, PMID 18849435, 23396909
- lpd (cg0441): predicted, PMID 18849435
- cg0680: predicted, PMID 18849435
Operon starting at cg0681
  - alr (cg0681): predicted, PMID 18849435
- aroE2 (cg1283): predicted, PMID 18849435
- cg1408: predicted, PMID 18849435
- ctaB (cg1773): predicted, PMID 18849435
Operon starting at cg1774
  - tkt (cg1774): predicted, PMID 18849435
  - tal (cg1776): predicted
  - zwf (cg1778): predicted
  - opcA (cg1779): predicted
  - devB (cg1780): predicted
- terC (cg2157): predicted, PMID 18849435
- cg2795: predicted, PMID 18849435
- cg2796: predicted, PMID 18849435
- cysK (cg2833): predicted, PMID 18849435
Operon starting at cg0640
  - cg0638: predicted
  - cg0639: predicted
  - betB (cg0637): predicted
Operon starting at cg2115
  - cg2116: predicted
  - cg2115: site ttggacagt, predicted, PMID 18849435, 19332837
- ptsS (cg2925): site tcggacaca, experimental, PMID 17293426, 18005413, 18849435, 19332837
- ldh (cg3219): site tcggacata, experimental, PMID 18849435, 19332837, 19221735
- ptsG (cg1537): site tcggacata, experimental, PMID 17293426, 18005413, 18849435, 19332837
Operon starting at cg2118
  - cg2118: site tcggaacca, experimental, PMID 17293426, 18005413, 18849435, 19332837
  - pfkB (cg2119): experimental, PMID 17293426, 18005413
  - ptsF (cg2120): experimental, PMID 17293426, 18005413
- pfkA (cg1409): experimental, PMID 18849435
- gap (cg1791): experimental, PMID 18791709
- ptsI (cg2117): experimental, PMID 18005413, 18183389, 18849435
- ftsY (cg2262): predicted, PMID 18849435
- pyk (cg2291): experimental, PMID 18849435
